Reaction: Protein asparagine + G00008 <=> Dolichyl diphosphate + G00009
KEGG reaction R05976

Equation
Protein asparagine + G00008 <=> Dolichyl diphosphate + G00009

Compounds
- Dolichyl diphosphate (C00621, C20H38O7P2(C5H8)n)
- Protein asparagine (C03021, C5H7N3O3R2)

Pathways
- N-Glycan biosynthesis (map00510)
- Various types of N-glycan biosynthesis (map00513)
- Metabolic pathways (map01100)

Modules
- N-glycosylation by oligosaccharyltransferase (M00072)

Enzymes
- dolichyl-diphosphooligosaccharide---protein glycotransferase (EC 2.4.99.18)

Orthologs
- dolichyl-diphosphooligosaccharide---protein glycosyltransferase subunit 4 (OST4, K00730): human OST4; budding yeast OST4; Arabidopsis AT3G09455, AT3G12587, AT5G02502
- dolichyl-diphosphooligosaccharide---protein glycosyltransferase (STT3, K07151): human STT3B, STT3A; budding yeast STT3; Arabidopsis STT3B, STT3A
- dolichyl-diphosphooligosaccharide---protein glycosyltransferase subunit 1 (ribophorin I) (RPN1, OST1, K12666): human RPN1; budding yeast OST1; Arabidopsis AT1G76400, AT2G01720
- dolichyl-diphosphooligosaccharide---protein glycosyltransferase subunit 2 (ribophorin II) (RPN2, SWP1, K12667): human RPN2; budding yeast SWP1; Arabidopsis HAP6
- dolichyl-diphosphooligosaccharide---protein glycosyltransferase subunit DAD1/OST2 (DAD1, OST2, K12668): human DAD1; budding yeast OST2; Arabidopsis ATDAD1, DAD2
- dolichyl-diphosphooligosaccharide---protein glycosyltransferase subunit 3/6 (OST3_6, K12669): human TUSC3; budding yeast OST6, OST3
- dolichyl-diphosphooligosaccharide---protein glycosyltransferase subunit DDOST/WBP1 (DDOST, WBP1, K12670): human DDOST; budding yeast WBP1; Arabidopsis DGL1
- dolichyl-diphosphooligosaccharide---protein glycosyltransferase subunit 5 (OST5, K12691): budding yeast OST5
- dolichyl-diphosphooligosaccharide---protein glycosyltransferase subunit MAGT1/TUSC3 (MAGT1, TUSC3, K19478): human TUSC3, MAGT1; Arabidopsis AT1G11560, AT1G61790
- oligosaccharyltransferase complex subunit OSTC (OSTC, K26501): human OSTC, OSTCP2; Arabidopsis AT4G29870
- transmembrane protein 258 (TMEM258, K26502): human TMEM258; Arabidopsis AT4G29735
- dolichyl-diphosphooligosaccharide--protein glycosyltransferase subunit KCP2 (KRTCAP2, KCP2, K28202): human KRTCAP2; Arabidopsis AT1G77350

Cross-references
- RHEA: 50351
